Kinetic measurements of one enzymatic reaction
Synechocystis sp.: cyanophycin synthase (L-aspartate-adding) (EC 6.3.2.29), cphA (P73833). Source: Purification of Synechocystis sp. strain PCC6308 cyanophycin synthetase and its characterization with respect to substrate and primer specificity (PMID 11319097).
  - forward direction; cofactor Mg2+; rate law Michaelis-Menten; recombinant; pH 8.2, 28 °C; concentration(L-Aspartate) 0 to 0.01 M, concentration([L-Asp(4-L-Arg)]n) 1.53 mg/ml, concentration(ATP) 0.003 M, concentration(Mg2+) 0.02 M, Km(L-Aspartate) 0.00045 M

Reaction: ATP + L-Aspartate + [L-Asp(4-L-Arg)]n <-> ADP + Phosphate + [L-Asp(4-L-Arg)]n-L-Asp (SABIO-RK)
KEGG Reaction: R09592
MetaNetX Reaction: MNXR151951